# ubiquitin-conjugating enzyme E2 S
KEGG ortholog K10583
Symbol: UBE2S
EC: 2.3.2.23

[Pathways]
- Ubiquitin mediated proteolysis (map04120)

[Functional classification]
- KEGG Orthology (KO) > Brite Hierarchies > Protein families: genetic information processing > Ubiquitin system
- Enzymes > 2. Transferases > 2.3  Acyltransferases > 2.3.2  Aminoacyltransferases > 2.3.2.23  E2 ubiquitin-conjugating enzyme
- Ubiquitin system > Ubiquitin-conjugating enzymes (E2) > Ubiquitin-conjugating enzymes

[Genes in model organisms]
- Homo sapiens (human): UBE2S
- Mus musculus (house mouse): Ube2s
- Drosophila melanogaster (fruit fly): CG8188
- Arabidopsis thaliana (thale cress): UBC22
- Rattus norvegicus (rat): Ube2s
- Danio rerio (zebrafish): ube2s
- Oryza sativa japonica (Japanese rice): 4341740

[Cross-references]
- GO: 0061631

[References]
- Garnett MJ et al. UBE2S elongates ubiquitin chains on APC/C substrates to promote mitotic exit. Nat Cell Biol 11:1363-9 (2009) doi:10.1038/ncb1983
- David Y et al. The E2 ubiquitin-conjugating enzymes direct polyubiquitination to preferred lysines. J Biol Chem 285:8595-604 (2010) doi:10.1074/jbc.M109.089003
